# KIF2A
Type: protein
Organism: Homo sapiens
Identifier: O00139
Protein name: Kinesin-like protein KIF2A

Curated causal relations that act on it:
1. WDCP (WD repeat and coiled-coil-containing protein) up-regulates the activity of KIF2A by binding.
  Evidence (PMID 30297404; Homo sapiens, HEK-293 cell): PLK1 Phosphorylates MMAP to Promote Its Interaction with KIF2A and MRE11.
2. PLK1 (Serine/threonine-protein kinase PLK1) up-regulates the activity of KIF2A by phosphorylation at Thr554 (ANRVKELtVDPTAAG).
  Evidence (PMID 25660017; Homo sapiens): Taken together, KIF2A is phosphorylated at T554 by PLK1 in the subdistal appendages of the mother centriole, which enhances MT depolymerization to disassemble primary cilia in a growth-signal-dependent manner. Thus, PLK1 and APC/C mediated dual regulation connect the MT depolymerizing activity of KIF2A to a physiological primary cilia disassembly during the proliferative phase.
3. TTBK2 (Tau-tubulin kinase 2) down-regulates the activity of KIF2A by phosphorylation at Ser135 (SSAQQNGsVSDISPV).
  Evidence (PMID 26323690; Chlorocebus aethiops): TTBK2 phosphorylates KIF2A primarily at growing MT ends and counteracts the depolymerization activity of KIF2A